Putative type II secretion system protein I\ (putative protein secretion protein for export I, gspI, UniProt P45760)

Organism: Escherichia coli K-12

Reactions it takes part in:
Putative type II secretion system protein I => Putative type II secretion system protein I\

Function:
Involved in a type II secretion system (T2SS, formerly general secretion pathway, GSP) for the export of proteins.